Compound: (3R)-3-Hydroxytetradecanoyl-[acyl-carrier protein]
KEGG compound C04688
Also called: (R)-3-Hydroxytetradecanoyl-[acyl-carrier protein]; beta-Hydroxymyristyl-[acyl-carrier protein]; HMA

[Properties]
Formula: C14H27O2SR

[Reactions]
UDP-3-O-(3-hydroxytetradecanoyl)-D-glucosamine + (3R)-3-Hydroxytetradecanoyl-[acyl-carrier protein] <=> UDP-2,3-bis(3-hydroxytetradecanoyl)glucosamine + Acyl-carrier protein (R04550, EC 2.3.1.191)
(3R)-3-Hydroxytetradecanoyl-[acyl-carrier protein] + NADP+ <=> 3-Oxotetradecanoyl-[acp] + NADPH + H+ (R04566, EC 1.1.1.100, 2.3.1.85)
(3R)-3-Hydroxytetradecanoyl-[acyl-carrier protein] + UDP-N-acetyl-alpha-D-glucosamine <=> Acyl-carrier protein + UDP-3-O-(3-hydroxytetradecanoyl)-N-acetylglucosamine (R04567, EC 2.3.1.129)
(3R)-3-Hydroxytetradecanoyl-[acyl-carrier protein] <=> trans-Tetradec-2-enoyl-[acp] + H2O (R04568, EC 2.3.1.85, 2.3.1.86)

[Pathways]
Fatty acid biosynthesis (map00061)
Metabolic pathways (map01100)
Fatty acid metabolism (map01212)

[Modules]
Fatty acid biosynthesis, elongation (M00083)

[Classification]
Lipids > FA  Fatty acyls > FA07 Fatty esters > FA0706 Fatty acyl ACPs

[Comment]
Generic compound in reaction hierarchy

[Cross-references]
PubChem: 7269
